Peptidase S1C
Organism: Homo sapiens
Source: UniProt family, family

Members (4):
- HTRA1, HTRA2, HTRA3, HTRA4